Relations of Homo sapiens ST20-AS1 in Comparative Toxicogenomics Database, through Pathway Commons
Gene-to-gene relations here were derived automatically, often by joining two papers through a shared chemical. They need not mean that one gene acts on the other.

ST20-AS1 has its expression controlled by INS [PMID 28628672]; NOG [PMID 27188386].
ST20-AS1 is affected by 3-isobutyl-1-methyl-7H-xanthine [PMID 28628672]; 4,4'-sulfonyldiphenol [PMID 28628672]; Arsenic [PMID 25304211]; acetaldehyde [PMID 23416264]; all-trans-retinoic acid [PMID 33167477]; aristolochic acid A [PMID 33212167]; avobenzone [PMID 31016361]; cisplatin [PMID 27392435]; dexamethasone [PMID 28628672]; dorsomorphin [PMID 27188386]; ethyl methanesulfonate [PMID 23649840]; formaldehyde [PMID 23649840]; indometacin [PMID 28628672]; methyl methanesulfonate [PMID 23649840]; paracetamol [PMID 22230336]; pentanal [PMID 26079696]; phenylmercury acetate [PMID 26272509, 27188386]; trichostatin A [PMID 24935251]; valproic acid [PMID 23179753, 24935251, 25979313, 28001369, 29154799].